Time-Resolved Transcriptome Analysis of Bacillus subtilis Responding to Valine, Glutamate, and Glutamine
Time-Resolved Transcriptome Analysis of Bacillus subtilis Responding to Valine, Glutamate, and Glutamine. Bang-Ce Ye, et al. PLoS One. 2009;4(9):e7073. PMC2743287, F5

The expression of the genes related to central carbon pathway is schematically presented. Three bars from left to right represent the fold changes of gene expression in response to valine, glutamate, and glutamine, repectively. Red bars represent an upregulation, green bars represent a downregulation, and grey bars refer to messages that are not considered to be significantly changed by our cutoff (three-fold).

Automatic matches of the figure's words to Homo sapiens gene names (unchecked): ENO2, ENO1, ADH1C, TKT, SDHC, ADH7, ENO3, IGFALS, SDHA, ADH5, ADH4, ADHFE1, ELN, ADH1A, GLI3, ENO4, ADH6, RPE, PAEP, PRKG1, VCAN, ADH1B
